Automatic matches of the figure's words to Homo sapiens gene names (unchecked): ATM, SSB, ATR, ATRIP
Automatic matches of the figure's words to Mus musculus gene names (unchecked): Atm, Ssb, Atr, Atrip

Caption: R-loops drive DNA damage responses. A) R-loops may cause DSBs and canonical ATM activation through three mechanisms: damage to the displaced ssDNA that is converted to a DSB by DNA replication, nucleolytic processing of the R-loop or fork stalled by R-loops, or collision of the replication fork with a backtracked RNA polymerase. B) R-loops may activate ATR in head-on collisions by stalling replication forks, which then accumulate RPA and signal to ATR through the canonical pathway. C) Non-canonical DNA damage response pathway activation could occur when polymerases stalled at R-loops activate ATM, or when RPA accumulates on the displaced ssDNA and activates ATR.
Paper: R-loops as cellular regulators and genomic threats. Madzia P. Crossley, et al. Mol Cell. ;73(3):398-411. PMC6402819, F5
Pathway figure: R-loops drive DNA damage responses
